C4orf6: innate immunity interactions
Curated in InnateDB. Organism: Homo sapiens.

C4orf6 interacts with EGR1 (physical association; C4orf6 dna). chromatin immunoprecipitation assay, prostate cancer cell line, PMID 19032775